rad52 (ZFIN:ZDB-GENE-050731-10)
GO-CAM causal activity model. Organism: Danio rerio.

Annotated activities:
- rad52 acts causally upstream of or within double-strand break repair via single-strand annealing [PMID 23021549]